# Colestilan chloride (USAN)
KEGG drug D01934
Also called: Colestilan (INN); Colestimide (JP18); Cholebine (TN)

## Properties
- Formula: (C7H13N2O. Cl)n

## Efficacy
- Antihyperlipidemic, Bile acid sequestrant

## Targets
- Bile acid

## Class
- Hypolipidemic agent
- DG01946  Hypolipidemic agent
- DG01945  Bile acid sequestrant

## Classification
- Anatomical Therapeutic Chemical (ATC) classification > V VARIOUS > V03 ALL OTHER THERAPEUTIC PRODUCTS > V03A ALL OTHER THERAPEUTIC PRODUCTS > V03AE Drugs for treatment of hyperkalemia and hyperphosphatemia > V03AE06 Colestilan
- Therapeutic category of drugs in Japan > 2  Agents affecting individual organs > 21  Cardiovascular agents > 218  Hyperlipidemia agents > 2189  Others
- Drug groups > Hypolipidemic agent > DG01946  Hypolipidemic agent > DG01945  Bile acid sequestrant
- Drug classes > Cardiovascular agent > DG01946  Hypolipidemic agent
- Drugs listed in the Japanese Pharmacopoeia > Chemicals

## Comment
- Anion exchange resin
- Treatment of hyperphosphatemia and hypercholesterolemia in patients with chronic kidney disease on dialysis
- Therapeutic category: 2189
- ATC code: V03AE06
- Product: D01934<JP>

## Cross-references
- CAS: 95522-45-5
- PubChem: 7848996
- LigandBox: D01934
- NIKKAJI: J2.152.507C
